Epithelial cancer cell invasiveness and sensitivity mediated by K8/18 loss
Keratin 8 and 18 Loss in Epithelial Cancer Cells Increases Collective Cell Migration and Cisplatin Sensitivity through Claudin1 Up-regulation . Anne-Marie Fortier, et al. J Biol Chem. 2013 Apr 19;288(16):11555-11571. PMC3630871, FIGURE 8

Hypothetical model of epithelial cancer cell invasiveness and sensitivity mediated by K8/18 loss. K8/18 knockdown in epithelial cancer cells promotes collective migration and sensitivity to apoptosis in a different way than epithelial-mesenchymal transition. A, at the leading edge of the migrating sheets, K8/18 loss improves PI3K/Akt/NF-κB/MMP activation through an increase of claudin1 in specific regions of the plasma membrane and in the cytosol/nucleus, thus promoting the direction of the movement and local matrix degradation. In the following cell rows, K8/18 loss promotes cohesion between neighboring cells by increasing claudin1 at the plasma membrane. B, localized accumulation of claudin1 at the plasma membrane generates specific membrane regions suitable for PI3K/Akt activation, which leads to an increase of NF-κB nuclear translocation and transcriptional activity. NF-κB induces MMP2 and MMP9 expression as well as claudin1 expression, revealing a positive feedback process. K8/18 loss also increases FasR membrane targeting in a claudin1-dependent manner, thus enhancing cisplatin-induced apoptosis by the extrinsic pathway. ECM, extracellular matrix; IKK, IκB kinase; pAkt, phospho-Akt; pIκBa, phospho-IκBa.

Text mining of the figure suggests these Homo sapiens genes: NFKB1, RELB, MMP9, CHUK, CLDN1, PIK3R6, PIK3CD, PIK3CB, RELA, PIK3R4, PIK3CG, PIK3CA, NFKB2, REL, PIK3R3, PIK3R5
